Reaction: UDP + 2 H(+) + Undecaprenyl phosphate-4-amino-4-formyl-L-arabinose = Uridine 5''-diphospho-{beta}-4-deoxy-4-formamido-L-arabinose + Undecaprenyl phosphate
Mass and charge balanced.
Compounds:
- UDP (MNXM1102128; chebi:58223), C9H11N2O12P2, charge -3, SMILES O=C1C=CN([C@@H]2O[C@H](COP(=O)([O-])OP(=O)([O-])[O-])[C@@H](O)[C@H]2O)C(=O)N1
- H(+) (MNXM1; mnx:PROTON), H, charge 1, SMILES [H+]
- Undecaprenyl phosphate-4-amino-4-formyl-L-arabinose (MNXM741041; biggM:uLa4fn), C61H99NO8P, charge -1, SMILES CC(C)=CCCC(C)=CCCC(C)=CCCC(C)=CCCC(C)=CCCC(C)=CCCC(C)=CCCC(C)=CCCC(C)=CCCC(C)=CCCC(C)=CCOP(=O)([O-])OC1OCC(N)(C=O)C(O)C1O
- Uridine 5''-diphospho-{beta}-4-deoxy-4-formamido-L-arabinose (MNXM728268; biggM:udpLa4fn), C15H22N3O16P2, charge -1, SMILES [NH3+]C1(C=O)COC(OP(=O)([O-])OP(=O)([O-])OCC2OC(N3C=CC(=O)NC3=O)C(O)C2O)C(O)C1O
- Undecaprenyl phosphate (MNXM733031; biggM:udcpp), C55H90O4P, charge -1, SMILES CC(C)=CCCC(C)=CCCC(C)=CCCC(C)=CCCC(C)=CCCC(C)=CCCC(C)=CCCC(C)=CCCC(C)=CCCC(C)=CCCC(C)=CCOP(=O)([O-])O

The same reaction in each source database:
- BiGG: Undecaprenyl phosphate-4-amino-4-formyl-L-arabinose + UDP C9H11N2O12P2 = Undecaprenyl phosphate + Uridine 5''-diphospho-{beta}-4-deoxy-4-formamido-L-arabinose

Names: Undecaprenyl phosphate-L-Ara4FN transferase

Source identifiers: BiGG UPLA4FNT
MetaNetX MNXR105133
